Pathway: cytochrome c assembly
Organism: Bacillus anthracis

Class: Protein modification

Member: Thiol-disulfide oxidoreductase ResA, gene resA (BA_1494), UniProt Q81SZ9
  Location: Cell membrane; Single-pass type II membrane protein
  Function: Thiol-disulfide oxidoreductase which is required in disulfide reduction during c-type cytochrome synthesis. May accept reducing equivalents from CcdA, leading to breakage of disulfide bonds in apocytochrome c; following this reduction heme can be covalently attached.
  Evidence for the pathway: by sequence model
